MNXR202497: phospholipid-hydroperoxide glutathione peroxidase

Reaction: (5S)-hydroperoxy-(6E,8Z,11Z,14Z,17Z)-eicosapentaenoate + 2 glutathione = glutathione disulfide + (5S)-hydroxy-(6E,8Z,11Z,14Z,17Z)-eicosapentaenoate + H2O
Mass and charge balanced.
Compounds:
- (5S)-hydroperoxy-(6E,8Z,11Z,14Z,17Z)-eicosapentaenoate (MNXM1368531; chebi:195399), C20H29O4, charge -1, SMILES CC/C=C\C/C=C\C/C=C\C/C=C\C=C\[C@H](CCCC(=O)[O-])OO
- glutathione (MNXM490899; chebi:57925), C10H16N3O6S, charge -1, SMILES [NH3+][C@@H](CCC(=O)N[C@@H](CS)C(=O)NCC(=O)[O-])C(=O)[O-]
- glutathione disulfide (MNXM1371191; chebi:58297), C20H30N6O12S2, charge -2, SMILES [NH3+][C@@H](CCC(=O)N[C@@H](CSSC[C@H](NC(=O)CC[C@H]([NH3+])C(=O)[O-])C(=O)NCC(=O)[O-])C(=O)NCC(=O)[O-])C(=O)[O-]
- (5S)-hydroxy-(6E,8Z,11Z,14Z,17Z)-eicosapentaenoate (MNXM38422; chebi:195400), C20H29O3, charge -1, SMILES CC/C=C\C/C=C\C/C=C\C/C=C\C=C\[C@@H](O)CCCC(=O)[O-]
- H2O (WATER; mnx:WATER), H2O, charge 0, SMILES [H]O[H]
EC numbers: 1.11.1.12 (phospholipid-hydroperoxide glutathione peroxidase)

The same reaction in each source database:
- MetaCyc RXN-23477: 5(S)-HpEPE + 2 glutathione => 5(S)-HEPE + H2O + glutathione disulfide
- Rhea 76699: (5S)-hydroperoxy-(6E,8Z,11Z,14Z,17Z)-eicosapentaenoate + 2 glutathione = (5S)-hydroxy-(6E,8Z,11Z,14Z,17Z)-eicosapentaenoate + glutathione disulfide + H2O
